Pathway figure: Formalization the TOL network as a logic circuit
Paper: The logic layout of the TOL network of Pseudomonas putida pWW0 plasmid stems from a metabolic amplifier motif (MAM) that optimizes biodegradation of m-xylene. Rafael Silva-Rocha, et al. BMC Syst Biol. 2011;5:191-191. PMC3253710, F2

Caption: Formalization the TOL network as a logic circuit. (a) Interplay between transcriptional factors. The scheme blows up the divergent Pr/Ps region that controls expression of XylR and XylS, respectively. In the absence of m-xylene, XylR represses weakly its own transcription from Pr, and an inactive form of XylS (XylSi) is expressed through a low-constitutive divergent promoter Ps2. The presence of m-xylene both increases XylR auto-repression and activates the σ54-dependent Ps1 promoter, thereby strengthening XylS expression to the point of reaching a high concentration (XylSh) able to activate the Pm promoter of the lower operon (see text). (b) Basic logic gates (AND, OR and NOT) used for constructing the model presented in this work, along with the respective truth tables. (c) The minimal TOL logicome, which represents the core logic interactions taking place in the system. Expression of the upper pathway is represented by an AND gate having both XylR and m-xylene as inputs, the same being true for XylS production. 3 MBz synthesis is represented also as an AND gate with the upper pathway and m-xylene as the inputs. For expression of meta, the formation of XylSa (XylS plus 3 MBz) is presented as an AND gate where the output is connected to an OR gate, where the second input is overproduced XylS itself (XylSh). This is because Pm can be induced by either low level-XylS along with 3 MBz as an effector or high level, effector-free XylS (see text). Finally, degradation of 3 MBz into TCA metabolic intermediate is represented by an AND gate with the meta enzymes and the 3 MBz substrate as inputs. Note that the XylR auto-repression loop has been eliminated for the model, since the actual levels of this protein are known to change little in the presence/absence of m-xylene.
